EC 2.7.7.7: DNA-directed DNA polymerase (BRENDA) (part 8 of 26)
Reaction: a 2'-deoxyribonucleoside 5'-triphosphate + DNAn = diphosphate + DNAn+1

Protein in Homo sapiens: studied in [Murakami 2003, Fisher 1994, Sedwick 1974, Bambara 1991, Weissbach 1979, Terry 1992, Gray 1992, Wintersberger E. 1977, Scovassi 1980, Semizarov 1997, Roettger 2004, Lebedeva 2005, Ramadan 2004, Choi 2005, Ray 2007, Ishimaru 2007, Kamisuki 2007, Doncaster 2006, Hudson 2006, Choi 2006a, Duym 2006, Frank 2007, Yamanaka 2007, Johnson 2006, Liu 2006c]; studied in [Capp 2007, Crespan 2007, Naganuma 2008, Sasaki 2008, Nishida 2008a, Takahashi 2008, Richartz 2008, Yasui 2008, Bailey 2009, Frederick 2009, Kanao 2009, Huang 2010, Nishida 2008b, Berdis 2009, Hidaka 2008, Petta 2008, Di Pasquale 2008, Fowler 2008, Cavanaugh 2009, Betous 2009, Rey 2009, Loeb 2008, Dorjsuren 2009, Strittmatter 2011, Johnson 2010]; studied in [Schmitt 2010, Zhou 2012]; 5 cellular DNA template-dependent DNA polymerases are encoded by distinct genes: polymerase alpha, i.e. pol I, polymerase beta, only in vertebrates, polymerase gamma, required for mitochondrial DNA replication but encoded in the nucleus, polymerase delta, enzymes in mammalian cell contain tightly associated 3'-5'-exonuclease activities, 2 forms: proliferating cell nuclear antigen-dependent and a proliferating cell nuclear antigen-independent, also called DNA polymerase delta II, now named DNA polymerase epsilon, polymerase epsilon, tightly associated 3'-5'-exonuclease activity, formerly named DNA polymerase delta II [Wang 1991, Weissbach 1981, Lehman 1989]; POLD1 (P28340) [Yang 1992]; POLB (P06746) [Sucato 2007, Jaiswal 2009, Smith 2020]; POLG2 (Q9UHN1) [Yakubovskaya 2007]; POLI (Q9UNA4) [Donny-Clark 2009a, Kirouac 2009, Donny-Clark 2009b]; POLH (Q9Y253) [Cruet-Hennequart 2010, Genna 2016, Ucisik 2017]; gene POLG [Kasiviswanathan 2010]; gene POLN [Arana 2010]; POLK (Q9UBT6) [Antczak 2018, Stern 2019]; POLM (Q9NP87) [Kaminski 2020]; POLE (Q07864), POLE4 (Q9NR33), POLE2 (P56282), POLE3 (Q9NRF9) (Q07864: catalytic subunit A, Q9NR33: subunit 4, P56282: subunit 2, Q9NRF9: subunit 3) [Zahurancik 2020]
Reaction and mechanism in Homo sapiens: a 2'-deoxyribonucleoside 5'-triphosphate + DNAn = diphosphate + DNAn+1 (mechanism) [Fisher 1994, Wang 1991]; a 2'-deoxyribonucleoside 5'-triphosphate + DNAn = diphosphate + DNAn+1 (overview: basic mechanism of replicative DNA polymerases alpha and delta) [Fisher 1994]; a 2'-deoxyribonucleoside 5'-triphosphate + DNAn = diphosphate + DNAn+1 (mechanism of polymerase translocation along templates) [Fisher 1994]
Natural substrates and products in Homo sapiens: deoxynucleoside triphosphate + DNAn -> diphosphate + DNAn+1 [Murakami 2003, Sedwick 1974, Lehman 1989, Bambara 1991, Yang 1992, Terry 1992, Gray 1992, Wintersberger E. 1977, Scovassi 1980, Semizarov 1997, Kanao 2009, Huang 2010, Donny-Clark 2009a, Strittmatter 2011, Johnson 2010, Schmitt 2010, Zhou 2012, Arana 2010]; deoxynucleoside triphosphate + DNAn -> diphosphate + DNAn+1 (DNA polymerase delta: with its auxiliary factor i.e. proliferating cell nuclear antigen, largely responsible for leading-strand synthesis) [Fisher 1994]; deoxynucleoside triphosphate + DNAn -> diphosphate + DNAn+1 (DNA polymerase alpha: with its associated primase largely responsible for lagging-strand synthesis) [Fisher 1994]; deoxynucleoside triphosphate + DNAn -> diphosphate + DNAn+1 (overview: physiological roles in replication and in DNA repair synthesis) [Wang 1991]; deoxynucleoside triphosphate + DNAn -> diphosphate + DNAn+1 (DNA polymerase gamma: required for mitochondrial DNA replication but encoded in the nucleus) [Wang 1991]; deoxynucleoside triphosphate + DNAn -> diphosphate + DNAn+1 (polymerase alpha: role in DNA replication) [Weissbach 1981]; deoxynucleoside triphosphate + DNAn -> diphosphate + DNAn+1 (polymerase beta: role in DNA repair) [Weissbach 1981]; deoxynucleoside triphosphate + DNAn -> diphosphate + DNAn+1 (overview: functional role of mammalian DNA polymerases) [Weissbach 1979]; deoxynucleoside triphosphate + DNAn -> diphosphate + DNAn+1 (Pol lambda plays a role in the short-patch base excision repair rather than contributes to the long-patch base excision repair pathway) [Lebedeva 2005]; deoxynucleoside triphosphate + DNAn -> diphosphate + DNAn+1 (DNA polymerase iota may play a limited and error-prone role in translesion synthesis across the N2-guanine adducts (possibly medium sized adducts up to N2-benzylguanine) due to the low polymerization rates and high error rates) [Choi 2006a]; PolH can be up-regulated by DNA breaks induced by ionizing radiation or chemotherapeutic agents, and knockdown of PolH gives cells resistance to apoptosis induced by DNA breaks in multiple cell lines and cell types in a p53-dependent manner. PolH has a role in the DNA damage checkpoint. POlH is target of p53 [Liu 2006c]; all pols exclusively promote misincorporation of dCMP opposite a 2'-deoxyinosine lesion during translesion synthesis, isozymes pol alpha, pol eta, and pol kappaDELTAC promote preferential incorporation of 2'-deoxycytidine monophosphate , the wrong base, opposite a 2'-deoxyinosine lesion, no incorporation of 2'-deoxythymidine monophosphate, the correct base, is observed opposite the lesion [Yasui 2008]
Natural substrates and products in Homo sapiens: a 2'-deoxyribonucleoside 5'-triphosphate + DNAn -> diphosphate + DNAn+1 (the template-dependent polymerase that can repair non-complementary DNA double strand breaks with unpaired 3' primer termini by nonhomologous end joining. Its role is to fill short gaps arising as intermediates in the process of V(D)J recombination and during processing of accidental double strand breaks) [Kaminski 2020]
Substrates and products in Homo sapiens: deoxynucleoside triphosphate + DNAn -> diphosphate + DNAn+1 (polymerase gamma also has proofreading activity with an RNA template, reverse transcriptase activity and incorporates ribonucleotide triphosphates into a DNA primer) [Murakami 2003]; deoxynucleoside triphosphate + DNAn -> diphosphate + DNAn+1 (interaction of polymerases with template-primers containing chemically modified or damaged bases) [Fisher 1994]; deoxynucleoside triphosphate + DNAn -> diphosphate + DNAn+1 (fidelity of DNA replication) [Fisher 1994]; deoxynucleoside triphosphate + DNAn -> diphosphate + DNAn+1 (DNA substrate: gapped duplex or single-stranded 5'-ends smaller than 100 nucleotides, pol I, pol II and pol III) [Wang 1991]; deoxynucleoside triphosphate + DNAn -> diphosphate + DNAn+1 (beta-polymerase can copy a synthetic ribohomopolymer such as (A)n*(dT)12 as well as the corresponding deoxyribohomopolymer (dA)n*(dT)12 or activated DNA, alpha-polymerase utilizes the deoxyribohomopolymer (dA)n*dT12-18 eight times better than (A)n*dT12) [Weissbach 1981]; deoxynucleoside triphosphate + DNAn -> diphosphate + DNAn+1 [Weissbach 1979, Ray 2007, Naganuma 2008, Sasaki 2008, Nishida 2008a, Takahashi 2008, Richartz 2008, Yasui 2008, Bailey 2009, Frederick 2009, Nishida 2008b, Berdis 2009, Petta 2008, Di Pasquale 2008, Fowler 2008, Cavanaugh 2009, Jaiswal 2009, Rey 2009, Loeb 2008, Dorjsuren 2009, Cruet-Hennequart 2010]; deoxynucleoside triphosphate + DNAn -> diphosphate + DNAn+1 (highly stereospecific, polymerase alpha, beta and epsilon incorporate only natural beta-D-dNTPs, L-dNTPs are no substrate) [Semizarov 1997]; deoxynucleoside triphosphate + DNAn -> diphosphate + DNAn+1 (in addition to a slow and distributive DNA polymerase activity, Pol mu possesses a weak strand-displacement activity) [Roettger 2004]; deoxynucleoside triphosphate + DNAn -> diphosphate + DNAn+1 (Pol lambda is unable to catalyze strand displacement synthesis using nicked DNA, although this enzyme efficiently incorporates a dNMP into a one-nucleotide gap) [Lebedeva 2005]; deoxynucleoside triphosphate + DNAn -> diphosphate + DNAn+1 (DNA polymerase lambda possesses the ability to synthesise in vitro short fragments of DNA in the absence of a primer-template or even a primer or a template. Amino acid Phe506 of poly lambda is essential for the de novo synthesis) [Ramadan 2004]; deoxynucleoside triphosphate + DNAn -> diphosphate + DNAn+1 (DNA polymerase mu possesses the ability to synthesize in vitro short fragments of DNA in the absence of a primer-template or even a primer or a template. Amino acid Phe506 of poly lambda is essential for the de novo synthesis) [Ramadan 2004]
Substrates and products in Homo sapiens: deoxynucleoside triphosphate + DNAn -> diphosphate + DNAn+1 (Pol eta effectively bypasses N2-methylguanine, N2-ethylguanine, N2-isobutylguanine, N2-benzylguanine, and N2-CH2(2-naphthyl)guanine) [Choi 2005]; (2R,4R)-4-(2-amino-6-oxo-9H-purin-9-yl)-1,3-dioxolan-2-yl-methanol triphosphate and 2',3'-dideoxy-2',3'-didehydroguanoside triphosphate, and carbovir triphosphate are much less efficiently incorporated than the natural deoxynucleoside triphosphate dGTP [Ray 2007]; modifying the beta,gamma leaving-group bridging oxygen alters nucleotide incorporation efficiency, fidelity, and the catalytic mechanism of DNA polymerase [Sucato 2007]; deoxynucleoside triphosphate + DNAn -> diphosphate + DNAn+1 (inefficient and error-prone bypass across bulky N2-guanine DNA adducts. Effectively bypasses N2-methylguanine and N2-ethylguanine, partially bypasses N2-isobutylguanine and N2-benzylguanine, and is blocked at N2-CH2(2-naphthyl)guanine, N2-CH2(9-anthracenyl)guanine, and N2-CH2(6-benzo[a]pyrenyl)guanine) [Choi 2006a]; deoxynucleoside triphosphate + DNAn -> diphosphate + DNAn+1 (downstream strand and its 5'-phosphate moiety are critical to the polymerase efficiency of the enzyme. Nucleotide-gapped DNA substrates containing a 1,2-dideoxyribose-5-phosphate moiety (a 2-deoxyribose-5-phosphate mimic) moderately decrease the polymerase efficiency by 3.4fold) [Duym 2006]; deoxynucleoside triphosphate + DNAn -> diphosphate + DNAn+1 (polymerase gamma is required for replication of mitochondrial DNA) [Yamanaka 2007]; deoxynucleoside triphosphate + DNAn -> diphosphate + DNAn+1 (DNA polymerase mu could be involved in the repair of a DSB subset when resolution of junctions requires some gap filling) [Capp 2007]; deoxynucleoside triphosphate + DNAn -> diphosphate + DNAn+1 (poly(dA)/oligo(dT)10:1. 2-thiomethyl-6-phenyl-4-(4'-hydroxybutyl)-1,2,4,-triazole (5,1-C)(1,2,4)triazine-7-one triphosphate can be incorporated on both templates but only by the Y505A mutant enzyme. N-(Benzyloxycarbonyl)-4-aminobutyl triphosphate can be incorporated by DNA pol lambda either wild type or the Y505A mutant, opposite to an abasic site only. Incorporation efficiency of (biphenylcarbonyl)-4-oxobutyl triphosphate by DNA polymmerase lambda wild type is 22fold higher opposite an abasic site than on the intact template. DNA polymerase lambda wild type incorporates (biphenylcarbonyl)-4-oxobutyl triphosphate 2.2fold more frequently than dCTP opposite the lesion. The DNA polymerase lambda Y505A mutant shows a 5.3fold preference for dCTP versus (biphenylcarbonyl)-4-oxobutyl triphosphate incorporation opposite the lesion) [Crespan 2007]
Substrates and products in Homo sapiens: deoxynucleoside triphosphate + DNAn -> diphosphate + DNAn+1 (poly(dA)/oligo(dT)10:1. In the presence of Mn2+, DNA polymerase beta incorporates (biphenylcarbonyl)-4-oxobutyl triphosphate both on an intact template and opposite to an abasic site. DNA polymerase beta incorporates dCTP on the undamaged template, whereas it exclusively incorporates dATP opposite the abasic site. The incorporation efficiency of (biphenylcarbonyl)-4-oxobutyl triphosphate by DNA polymerase beta is 2fold higher in the presence of the undamaged template, with respect to the one carrying an abasic site. When Mn2+ is replaced by Mg2+, this difference becomes even more striking, so that (biphenylcarbonyl)-4-oxobutyl triphosphate can be exclusively incorporated on the undamaged in the presence of Mg2+, the incorporation of (biphenylcarbonyl)-4-oxobutyl triphosphate by DNA polymerase beta becomes strictly dependent on the presence of a templating base. Replacement of Mn2+ with Mg2+, however, greatly enhances the preference for incorporation of dCTP versus (biphenylcarbonyl)-4-oxobutyl triphosphate opposite a template G by DNA polymerase beta, which increases from 23fold to 239fold) [Crespan 2007]; dTTP + DNAn -> diphosphate + DNAn+1 [Bailey 2009]; 2-hydroxy-2'-deoxyadenosine 5'-triphosphate + DNAn -> diphosphate + DNAn+1 (DNA polymerase eta incorporates 2-hydroxy-2'-deoxyadenosine 5'-triphosphate opposite template G during DNA synthesis) [Hidaka 2008]; 8-hydroxy-2'-deoxyguanosine 5'-triphosphate + DNAn -> diphosphate + DNAn+1 (DNA polymerase eta incorporates 8-hydroxy-2'-deoxyguanosine 5'-triphosphate opposite template A and slightly opposite template C during DNA synthesis) [Hidaka 2008]; deoxynucleoside triphosphate + DNAn -> diphosphate + DNAn+1 (DNA polymerase iota preferentially misincorporates nucleotides opposite thymines and halts replication at T bases) [Kirouac 2009]; Pol beta does not incorporate size augmented thymidine analogues, while the unmodified TTP is processed [Di Pasquale 2008]; while small 4'-methyl and -ethyl modifications of the nucleoside triphosphate perturb Pol beta catalysis, extension of modified primer strands is only marginally affected [Di Pasquale 2008]; the excision of the matched 3'-monophosphorylated form of 2'-deoxy-2',2'-difluorocytidine moiety by the wild type pol gamma is 55fold slower than the excision of matched 3'-dCMP [Fowler 2008]; deoxynucleoside triphosphate + DNAn -> diphosphate + DNAn+1 (naturally occurring DNA structures are physiological substrates of both pol eta and pol kappa) [Betous 2009]
Substrates and products in Homo sapiens: deoxynucleoside triphosphate + DNAn -> diphosphate + DNAn+1 (with undamaged templating purines DNA polymerase iota normally favors Hoogsteen base pairing, DNA polymerase iota can incorporate nucleotides opposite a benzo[a]pyrene-derived adenine lesion) [Donny-Clark 2009b]; dCTP + DNAn -> diphosphate + DNAn+1 [Schmitt 2010]; dTTP + DNAn -> diphosphate + DNAn+1 (activity assay with plus-strand m13 DNA annealed to 5'-32P end-labeled primer 5'-GCTGTTGGGAAGGGCGATCG-3') [Schmitt 2010]; deoxynucleoside triphosphate + DNAn -> diphosphate + DNAn+1 (assays of Pol delta complexes on poly(dA)/oligo(dT) template/primers; product: DNA products synthesized by Pol delta and its subassemblies on primed M13 DNA, overview) [Zhou 2012]; dATP + DNAn -> diphosphate + DNAn+1 (with activated calf thymus DNA) [Arana 2010]; dCTP + DNAn -> diphosphate + DNAn+1 (with activated calf thymus DNA) [Arana 2010]; deoxynucleoside triphosphate + DNAn -> diphosphate + DNAn+1 (reversibility of the polymerase reaction at the level of the template with diphosphate as leaving group, not with the alternative leaving groups, overview) [Arana 2010]; dGTP + DNAn -> diphosphate + DNAn+1 (with activated calf thymus DNA) [Arana 2010]; dTTP + DNAn -> diphosphate + DNAn+1 (with activated calf thymus DNA) [Arana 2010]; 8-oxodGTP + DNAn -> diphosphate + DNAn+1 [Smith 2020]; dGTP + DNAn -> diphosphate + DNAn+1 [Smith 2020]; r8-oxo-GTP + DNAn -> diphosphate + DNAn+1 (relative to correct dGTP insertion, r8-oxo-GTP insertion efficiency opposite dC and dA is reduced more than 250000fold and 4000fold, respectively. Insertion of r8-oxo-GTP is less efficient than 8-oxodGTP by 700- and 4300fold opposite dA and dC, respectively) [Smith 2020]; rGTP + DNAn -> diphosphate + DNAn+1 [Smith 2020]
Metals and ions in Homo sapiens: Mg2+ (DNA polymerase alpha: increasing concentrations of Mg2+ lead to a dramatically increased affinity for poly(dT) and poly(dC) polypyrimidines, has little or no effect on the interaction of the enzyme with poly(dA)) [Fisher 1994]; Mg2+ (free Mg2+ competes with primer for enzyme binding, dramatic inhibition at Mg2+ concentration above the optimum, catalytic core binds primer through a Mg2+-chelate, with each of 4 Mg2+ ions acting to coordinate 2 phosphodiester groups) [Fisher 1994]; Mg2+ [Wang 1991]; K+ [Weissbach 1981]; Mg2+ (stimulates at 4-8 mM) [Weissbach 1981]; Mn2+ [Weissbach 1981]; Mg2+ (optimal concentration for polymerase C and N2: 10 mM, optimal concentration for polymerase N1: 20 mM) [Sedwick 1974]; Mg2+ (maximal activity at 8.75 mM) [Roettger 2004]; Mg2+ (DNA polymerase lambda is not able to perform de novo DNA synthesis in the absence of a metal ion activator. Synthesis of de novo DNA is much stronger with Mn2+ than with Mg2+) [Ramadan 2004]; Mn2+ (DNA polymerase lambda is not able to perform de novo DNA synthesis in the absence of a metal ion activator. Synthesis of de novo DNA is much stronger with Mn2+ than with Mg2+) [Ramadan 2004]; Mg2+ (peak activity in the presence of Mg2+ is observed in the range of 0.1-0.5 mM and is significantly reduced at concentrations above 2 mM) [Frank 2007]; Mn2+ (DNA polymerase iota exhibits the greatest activity in the presence of low levels of Mn2+ (0.05-0.25 mM). Mn2+ increases the catalytic activity of DNA polymerase iota by about 30000-60000fold through a strong decrease in the Km value for nucleotide incorporation. Whereas DNA polymerase iota preferentially misinserts G opposite T by a factor of about 1.4-2.5fold over the correct base A in the presence of 0.25 and 5 mM Mg2+, respectively, the correct insertion of A is actually favored 2fold over the misincorporation of guanine in the presence of 0.075 mM Mn2+. Low levels of Mn2+ also dramatically increase the ability of DNA polymerase iota to traverse a variety of DNA lesions in vitro. The cation utilized by DNA polymerase iota in vivo may be Mn2+) [Frank 2007]; Mg2+ (poly(dA)/oligo(dT)10:1. In the presence of Mn2+, DNA polymerase beta incorporates (biphenylcarbonyl)-4-oxobutyl triphosphate both on an intact template and opposite to an abasic site. DNA polymerase beta incorporates dCTP on the undamaged template, whereas it exclusively incorporates dATP opposite the abasic site. The incorporation efficiency of (biphenylcarbonyl)-4-oxobutyl triphosphate by DNA polymerase beta is 2fold higher in the presence of the undamaged template, with respect to the one carrying an abasic site. When Mn2+ is replaced by Mg2+, this difference becomes even more striking, so that (biphenylcarbonyl)-4-oxobutyl triphosphate can be exclusively incorporated on the undamaged in the presence of Mg2+, the incorporation of (biphenylcarbonyl)-4-oxobutyl triphosphate by DNA polymerase beta becomes strictly dependent on the presence of a templating base. Replacement of Mn2+ with Mg2+, however, greatly enhances the preference for incorporation of dCTP versus (biphenylcarbonyl)-4-oxobutyl triphosphate opposite a template G by DNA polymerase beta, which increases from 23fold to 239fold) [Crespan 2007]
Metals and ions in Homo sapiens: Mn2+ (incorporation of the NNTPs is observed only in the presence of its optimal activator, Mn2+) [Crespan 2007]; Mn2+ (poly(dA)/oligo(dT)10:1. In the presence of Mn2+, DNA polymerase beta incorporates (biphenylcarbonyl)-4-oxobutyl triphosphate both on an intact template and opposite to an abasic site. DNA polymerase beta incorporates dCTP on the undamaged template, whereas it exclusively incorporates dATP opposite the abasic site. The incorporation efficiency of (biphenylcarbonyl)-4-oxobutyl triphosphate by DNA polymerase beta is 2fold higher in the presence of the undamaged template, with respect to the one carrying an abasic site. When Mn2+ is replaced by Mg2+, this difference becomes even more striking, so that (biphenylcarbonyl)-4-oxobutyl triphosphate can be exclusively incorporated on the undamaged in the presence of Mg2+, the incorporation of (biphenylcarbonyl)-4-oxobutyl triphosphate by DNA polymerase beta becomes strictly dependent on the presence of a templating base. Replacement of Mn2+ with Mg2+, however, greatly enhances the preference for incorporation of dCTP versus (biphenylcarbonyl)-4-oxobutyl triphosphate opposite a template G by DNA polymerase beta, which increases from 23fold to 239fold) [Crespan 2007]; Mg2+ (DNA polymerase iota contains two catalytic Mg2+ ions in the active site) [Donny-Clark 2009a]; K+ (pols beta, iota and zeta exhibit maximal activity under conditions of moderate KCl concentrations of 20-60 mM) [Dorjsuren 2009]; Mg2+ (pol zeta functions best in the presence of 1-5mM MgCl2, but exhibits dramatically lower activity in the presence of MnCl2) [Dorjsuren 2009]; Mn2+ (pol iota displays its highest activity in the presence of MnCl2 at low concentrations of 0.05-0.1mM, its activity also peaks at low Mg2+, but is considerably higher in the presence of Mn2+) [Dorjsuren 2009]; Na+ (pols beta, iota and zeta exhibit maximal activity under conditions of moderate NaCl concentrations of 20-60 mM) [Dorjsuren 2009]; Mg2+ (required) [Johnson 2010, Schmitt 2010, Arana 2010]

References:
[Murakami 2003] Murakami, E.; Feng, J.Y.; Lee, H.; Hanes, J.; Johnson, K.A.; Anderson, K.S. Characterization of novel reverse transcriptase and other RNA-associated catalytic activities by human DNA polymerase gamma: importance in mitochondrial DNA replication (2003), J. Biol. Chem., 278, 36403-36409.
[Fisher 1994] Fisher, P.A. Enzymologic mechanism of replicative DNA polymerases in higher eukaryotes (1994), Prog. Nucleic Acid Res. Mol. Biol., 47, 371-397.
[Wang 1991] Wang, T.S.F. Eukaryotic DNA polymerases (1991), Annu. Rev. Biochem., 60, 513-552.
[Weissbach 1981] Weissbach, A. Cellular and viral-induced eukaryotic polymerases (1981), The Enzymes,3rd Ed. (Boyer,P. D. ,ed. ), 14, 67-86.
[Sedwick 1974] Sedwick, W.D.; Wang, T.S.F.; Korn, D. The DNA polymerases of KB cells (1974), Methods Enzymol., 29, 89-102.
[Lehman 1989] Lehman, I.R.; Karguni, L.S. DNA polymerase alpha (1989), J. Biol. Chem., 264, 4265-4268.
[Bambara 1991] Bambara, R.A.; Jessee, C.B. Properties of DNA polymerases delta and epsilon, and their roles in eukaryotic DNA replication (1991), Biochim. Biophys. Acta, 1088, 11-24.
[Weissbach 1979] Weissbach, A. The functional roles of mammalian DNA polymerase (1979), Arch. Biochem. Biophys., 198, 386-396.
[Yang 1992] Yang, C.L.; Chang, L.S.; Zhang, P.; Hao, H.; Zhu, L.; Toomey, N.L.; Lee, M.Y.W.T. Molecular cloning of the cDNA for the catalytic subunit of human DNA polymerase delta (1992), Nucleic Acids Res., 20, 735-745.
[Terry 1992] Terry, B.J.; Liu, W.C.; Cianci, C.W.; Proszynski, E.; Fernandes, P.; Bush, K.; Meyers, E. Inhibition of herpes simplex virus type 1 DNA polymerase by the natural product oosporein (1992), J. Antibiot., 45, 286-288.
[Gray 1992] Gray, H.; Wong T.W. Purification and identification of subunit structure of the human mitochondrial DNA polymerase (1992), J. Biol. Chem., 267, 5835-5841.
[Wintersberger E. 1977] Wintersberger E. DNA-dependent DNA pllymerases from eukaryotes (1977), Trends Biochem. Sci., 1977, 58-60.
[Scovassi 1980] Scovassi, A.I.; Plevani, P.; Bertazzoni, U. Eukaryotic DNA polymerases (1980), Trends Biochem. Sci., 1980, 335-337.
[Semizarov 1997] Semizarov, D.G.; Arzumanov, A.A.; Dyatkina, N.B.; Meyer, A.; Vichier-Guerre, S.; Gosselin, G.; Rayner, B.; Imbach, J.L.; Krayevsky, A.A. Stereoisomers of deoxynucleoside 5'-triphosphates as substrates for template-dependent and -independent DNA polymerases (1997), J. Biol. Chem., 272, 9556-9560.
[Roettger 2004] Roettger, M.P.; Fiala, K.A.; Sompalli, S.; Dong, Y.; Suo, Z. Pre-steady-state kinetic studies of the fidelity of human DNA polymerase mu (2004), Biochemistry, 43, 13827-13838.
[Lebedeva 2005] Lebedeva, N.A.; Rechkunova, N.I.; Dezhurov, S.V.; Khodyreva, S.N.; Favre, A.; Blanco, L.; Lavrik, O.I. Comparison of functional properties of mammalian DNA polymerase l and DNA polymerase b in reactions of DNA synthesis related to DNA repair (2005), Biochim. Biophys. Acta, 1751, 150-158.
[Ramadan 2004] Ramadan, K.; Shevelev, I.V.; Maga, G.; Huebscher, U. De novo DNA synthesis by human DNA polymerase l, DNA polymerase m and terminal deoxyribonucleotidyl transferase (2004), J. Mol. Biol., 339, 395-404.
[Choi 2005] Choi, J.Y.; Guengerich, F.P. Adduct size limits efficient and error-free bypass across bulky N2-guanine DNA lesions by human DNA polymerase eta (2005), J. Mol. Biol., 352, 72-90.
[Ray 2007] Ray, A.S.; Feng, J.Y.; Murakami, E.; Chu, C.K.; Schinazi, R.F.; Anderson, K.S. Interaction of 2-deoxyguanosine triphosphate analogue inhibitors of HIV reverse transcriptase with human mitochondrial DNA polymerase gamma (2007), Antiviral Chem. Chemother., 18, 25-33.
[Ishimaru 2007] Ishimaru, C.; Kuriyama, I.; Shimazaki, N.; Koiwai, O.; Sakaguchi, K.; Kato, I.; Yoshida, H.; Mizushina, Y. Cholesterol hemisuccinate: a selective inhibitor of family X DNA polymerases (2007), Biochem. Biophys. Res. Commun., 354, 619-625.
[Sucato 2007] Sucato, C.A.; Upton, T.G.; Kashemirov, B.A.; Batra, V.K.; Martinek, V.; Xiang, Y.; Beard, W.A.; Pedersen, L.C.; Wilson, S.H.; McKenna, C.E.; Florian, J.; Warshel, A.; Goodman, M.F. Modifying the beta,gamma leaving-group bridging oxygen alters nucleotide incorporation efficiency, fidelity, and the catalytic mechanism of DNA polymerase beta (2007), Biochemistry, 46, 461-471.
[Kamisuki 2007] Kamisuki, S.; Ishimaru, C.; Onoda, K.; Kuriyama, I.; Ida, N.; Sugawara, F.; Yoshida, H.; Mizushina, Y. Nodulisporol and Nodulisporone, novel specific inhibitors of human DNA polymerase lambda from a fungus, Nodulisporium sp (2007), Bioorg. Med. Chem., 15, 3109-3114.
[Doncaster 2006] Doncaster, J.R.; Etchells, L.L.; Kershaw, N.M.; Nakamura, R.; Ryan, H.; Takeuchi, R.; Sakaguchi, K.; Sardarian, A.; Whitehead, R.C. Synthetic analogues of the manzamenones and plakoridines which inhibit DNA polymerase (2006), Bioorg. Med. Chem. Lett., 16, 2877-2881.
[Yakubovskaya 2007] Yakubovskaya, E.; Lukin, M.; Chen, Z.; Berriman, J.; Wall, J.S.; Kobayashi, R.; Kisker, C.; Bogenhagen, D.F. The EM structure of human DNA polymerase gamma reveals a localized contact between the catalytic and accessory subunits (2007), EMBO J., 26, 4283-4291.
[Hudson 2006] Hudson, G.; Chinnery, P.F. Mitochondrial DNA polymerase-gamma and human disease (2006), Hum. Mol. Genet., 15, R244-R252.
[Choi 2006a] Choi, J.Y.; Guengerich, F.P. Kinetic evidence for inefficient and error-prone bypass across bulky N2-guanine DNA adducts by human DNA polymerase iota (2006), J. Biol. Chem., 281, 12315-12324.
[Duym 2006] Duym, W.W.; Fiala, K.A.; Bhatt, N.; Suo, Z. Kinetic effect of a downstream strand and its 5-terminal moieties on single nucleotide gap-filling synthesis catalyzed by human DNA polymerase lambda (2006), J. Biol. Chem., 281, 35649-35655.
[Frank 2007] Frank, E.G.; Woodgate, R. Increased catalytic activity and altered fidelity of human DNA polymerase iota in the presence of manganese (2007), J. Biol. Chem., 282, 24689-24696.
[Yamanaka 2007] Yamanaka, H.; Gatanaga, H.; Kosalaraksa, P.; Matsuoka-Aizawa, S.; Takahashi, T.; Kimura, S.; Oka, S. Novel mutation of human DNA polymerase gamma associated with mitochondrial toxicity induced by anti-HIV treatment (2007), J. Infect. Dis., 195, 1419-1425.
[Johnson 2006] Johnson, R.E.; Prakash, L.; Prakash, S. Yeast and human translesion DNA synthesis polymerases: expression, purification, and biochemical characterization (2006), Methods Enzymol., 408, 390-407.
[Liu 2006c] Liu, G.; Chen, X. DNA polymerase eta, the product of the xeroderma pigmentosum variant gene and a target of p53, modulates the DNA damage checkpoint and p53 activation (2006), Mol. Cell. Biol., 26, 1398-1413.
[Capp 2007] Capp, J.P.; Boudsocq, F.; Besnard, A.G.; Lopez, B.S.; Cazaux, C.; Hoffmann, J.S.; Canitrot, Y. Involvement of DNA polymerase mu in the repair of a specific subset of DNA double-strand breaks in mammalian cells (2007), Nucleic Acids Res., 35, 3551-3560.
[Crespan 2007] Crespan, E.; Alexandrova, L.; Khandazhinskaya, A.; Jasko, M.; Kukhanova, M.; Villani, G.; Huebscher, U.; Spadari, S.; Maga, G. Expanding the repertoire of DNA polymerase substrates: template-instructed incorporation of non-nucleoside triphosphate analogues by DNA polymerases beta and lambda (2007), Nucleic Acids Res., 35, 45-57.
[Naganuma 2008] Naganuma, M.; Nishida, M.; Kuramochi, K.; Sugawara, F.; Yoshida, H.; Mizushina, Y. 1-deoxyrubralactone, a novel specific inhibitor of families X and Y of eukaryotic DNA polymerases from a fungal strain derived from sea algae (2008), Bioorg. Med. Chem., 16, 2939-2944.
[Sasaki 2008] Sasaki, R.; Suzuki, Y.; Yonezawa, Y.; Ota, Y.; Okamoto, Y.; Demizu, Y.; Huang, P.; Yoshida, H.; Sugimura, K.; Mizushina, Y. DNA polymerase gamma inhibition by vitamin K3 induces mitochondria-mediated cytotoxicity in human cancer cells (2008), Cancer Sci., 99, 1040-1048.
[Nishida 2008a] Nishida, M.; Hada, T.; Kuramochi, K.; Yoshida, H.; Yonezawa, Y.; Kuriyama, I.; Sugawara, F.; Yoshida, H.; Mizushina, Y. Diallyl sulfides: Selective inhibitors of family X DNA polymerases from garlic (Allium sativum L.) (2008), Food Chem., 108, 551-560.
[Takahashi 2008] Takahashi, S.; Yonezawa, Y.; Kubota, A.; Ogawa, N.; Maeda, K.; Koshino, H.; Nakata, T.; Yoshida, H.; Mizushina, Y. Pyranicin, a non-classical annonaceous acetogenin, is a potent inhibitor of DNA polymerase, topoisomerase and human cancer cell growth (2008), Int. J. Oncol., 32, 451-458.
[Richartz 2008] Richartz, A.; Hoeltje, M.; Brandt, B.; Schaefer-Korting, M.; Hoeltje, H.D. Targeting human DNA polymerase alpha for the inhibition of keratinocyte proliferation. Part 1. Homology model, active site architecture and ligand binding (2008), J. Enzyme Inhib. Med. Chem., 23, 94-100.
[Yasui 2008] Yasui, M.; Suenaga, E.; Koyama, N.; Masutani, C.; Hanaoka, F.; Gruz, P.; Shibutani, S.; Nohmi, T.; Hayashi, M.; Honma, M. Miscoding properties of 2-deoxyinosine, a nitric oxide-derived DNA adduct, during translesion synthesis catalyzed by human DNA polymerases (2008), J. Mol. Biol., 377, 1015-1023.
[Bailey 2009] Bailey, C.M.; Kasiviswanathan, R.; Copeland, W.C.; Anderson, K.S. R964C mutation of DNA polymerase gamma imparts increased stavudine toxicity by decreasing nucleoside analog discrimination and impairing polymerase activity (2009), Antimicrob. Agents Chemother., 53, 2610-2612.
[Frederick 2009] Frederick, A.M.; Davis, M.L.; Rice, K.P. Inhibition of human DNA polymerase beta activity by the anticancer prodrug cloretazine (2009), Biochem. Biophys. Res. Commun., 378, 419-423.
[Kanao 2009] Kanao, R.; Hanaoka, F.; Masutani, C. A novel interaction between human DNA polymerase eta and MutLalpha (2009), Biochem. Biophys. Res. Commun., 389, 40-45.
[Huang 2010] Huang, Q.M.; Akashi, T.; Masuda, Y.; Kamiya, K.; Takahashi, T.; Suzuki, M. Roles of POLD4, smallest subunit of DNA polymerase delta, in nuclear structures and genomic stability of human cells (2010), Biochem. Biophys. Res. Commun., 391, 542-546.
[Donny-Clark 2009a] Donny-Clark, K.; Shapiro, R.; Broyde, S. Accommodation of an N-(deoxyguanosin-8-yl)-2-acetylaminofluorene adduct in the active site of human DNA polymerase iota: Hoogsteen or Watson-Crick base pairing? (2009), Biochemistry, 48, 7-18.
[Nishida 2008b] Nishida, M.; Ida, N.; Horio, M.; Takeuchi, T.; Kamisuki, S.; Murata, H.; Kuramochi, K.; Sugawara, F.; Yoshida, H.; Mizushina, Y. Hymenoic acid, a novel specific inhibitor of human DNA polymerase lambda from a fungus of Hymenochaetaceae sp (2008), Bioorg. Med. Chem., 16, 5115-5122.
[Berdis 2009] Berdis, A. Mechanisms of DNA polymerases (2009), Chem. Rev., 109, 2862-2879.
[Hidaka 2008] Hidaka, K.; Yamada, M.; Kamiya, H.; Masutani, C.; Harashima, H.; Hanaoka, F.; Nohmi, T. Specificity of mutations induced by incorporation of oxidized dNTPs into DNA by human DNA polymerase eta (2008), DNA Repair, 7, 497-506.
[Petta 2008] Petta, T.B.; Nakajima, S.; Zlatanou, A.; Despras, E.; Couve-Privat, S.; Ishchenko, A.; Sarasin, A.; Yasui, A.; Kannouche, P. Human DNA polymerase iota protects cells against oxidative stress (2008), EMBO J., 27, 2883-2895.
[Kirouac 2009] Kirouac, K.N.; Ling, H. Structural basis of error-prone replication and stalling at a thymine base by human DNA polymerase iota (2009), EMBO J., 28, 1644-1654.
[Di Pasquale 2008] Di Pasquale, F.; Fischer, D.; Grohmann, D.; Restle, T.; Geyer, A.; Marx, A. Opposed steric constraints in human DNA polymerase beta and E. coli DNA polymerase I (2008), J. Am. Chem. Soc., 130, 10748-10757.
[Fowler 2008] Fowler, J.D.; Brown, J.A.; Johnson, K.A.; Suo, Z. Kinetic investigation of the inhibitory effect of gemcitabine on DNA polymerization catalyzed by human mitochondrial DNA polymerase (2008), J. Biol. Chem., 283, 15339-15348.
[Cavanaugh 2009] Cavanaugh, N.A.; Kuchta, R.D. Initiation of new DNA strands by the herpes simplex virus-1 primase-helicase complex and either herpes DNA polymerase or human DNA polymerase alpha (2009), J. Biol. Chem., 284, 1523-1532.
[Jaiswal 2009] Jaiswal, A.S.; Banerjee, S.; Panda, H.; Bulkin, C.D.; Izumi, T.; Sarkar, F.H.; Ostrov, D.A.; Narayan, S. A novel inhibitor of DNA polymerase beta enhances the ability of temozolomide to impair the growth of colon cancer cells (2009), Mol. Cancer Res., 7, 1973-1983.
[Betous 2009] Betous, R.; Rey, L.; Wang, G.; Pillaire, M.J.; Puget, N.; Selves, J.; Biard, D.S.; Shin-ya, K.; Vasquez, K.M.; Cazaux, C.; Hoffmann, J.S. Role of TLS DNA polymerases eta and kappa in processing naturally occurring structured DNA in human cells (2009), Mol. Carcinog., 48, 369-378.
[Rey 2009] Rey, L.; Sidorova, J.M.; Puget, N.; Boudsocq, F.; Biard, D.S.; Monnat, R.J.; Cazaux, C.; Hoffmann, J.S. Human DNA polymerase eta is required for common fragile site stability during unperturbed DNA replication (2009), Mol. Cell. Biol., 29, 3344-3354.
[Loeb 2008] Loeb, L.A.; Monnat, R.J. DNA polymerases and human disease (2008), Nat. Rev. Genet., 9, 594-604.
[Donny-Clark 2009b] Donny-Clark, K.; Broyde, S. Influence of local sequence context on damaged base conformation in human DNA polymerase iota: molecular dynamics studies of nucleotide incorporation opposite a benzo[a]pyrene-derived adenine lesion (2009), Nucleic Acids Res., 37, 7095-7109.
[Dorjsuren 2009] Dorjsuren, D.; Wilson, D.M.; Beard, W.A.; McDonald, J.P.; Austin, C.P.; Woodgate, R.; Wilson, S.H.; Simeonov, A. A real-time fluorescence method for enzymatic characterization of specialized human DNA polymerases (2009), Nucleic Acids Res., 37, e128.
[Cruet-Hennequart 2010] Cruet-Hennequart, S.; Gallagher, K.; Sokol, A.M.; Villalan, S.; Prendergast, A.M.; Carty, M.P. DNA polymerase eta, a key protein in translesion synthesis in human cells (2010), Subcell. Biochem., 50, 189-209.
[Strittmatter 2011] Strittmatter, T.; Bareth, B.; Immel, T.A.; Huhn, T.; Mayer, T.U.; Marx, A. Small molecule inhibitors of human DNA polymerase lambda (2011), ACS Chem. Biol., 6, 314-319.
[Johnson 2010] Johnson, K.A. The kinetic and chemical mechanism of high-fidelity DNA polymerases (2010), Biochim. Biophys. Acta, 1804, 1041-1048.
[Schmitt 2010] Schmitt, M.W.; Venkatesan, R.N.; Pillaire, M.J.; Hoffmann, J.S.; Sidorova, J.M.; Loeb, L.A. Active site mutations in mammalian DNA polymerase delta alter accuracy and replication fork progression (2010), J. Biol. Chem., 285, 32264-32272.
[Kasiviswanathan 2010] Kasiviswanathan, R.; Longley, M.J.; Young, M.J.; Copeland, W.C. Purification and functional characterization of human mitochondrial DNA polymerase gamma harboring disease mutations (2010), Methods, 51, 379-384.
[Zhou 2012] Zhou, Y.; Meng, X.; Zhang, S.; Lee, E.Y.; Lee, M.Y. Characterization of human DNA polymerase delta and its subassemblies reconstituted by expression in the MultiBac system (2012), PLoS ONE, 7, e39156.
[Arana 2010] Arana, M.; Powell, G.; Edwards, L.; Kunkel, T.; Petrovich, R. Refolding active human DNA polymerase ny from inclusion bodies (2010), Protein Expr. Purif., 70, 163-171.
[Antczak 2018] Antczak, N.M.; Walker, A.R.; Stern, H.R.; Leddin, E.M.; Palad, C.; Coulther, T.A.; Swett, R.J.; Cisneros, G.A.; Beuning, P.J. Characterization of nine cancer-associated variants in human DNA polymerase kappa (2018), Chem. Res. Toxicol., 31, 697-711 .
[Kaminski 2020] Kaminski, A.M.; Bebenek, K.; Pedersen, L.C.; Kunkel, T.A. DNA polymerase mu An inflexible scaffold for substrate flexibility (2020), DNA Repair, 93, 102932 .
[Genna 2016] Genna, V.; Vidossich, P.; Ippoliti, E.; Carloni, P.; De Vivo, M. A self-activated mechanism for nucleic acid polymerization catalyzed by DNA/RNA polymerases (2016), J. Am. Chem. Soc., 138, 14592-14598 .
[Smith 2020] Smith, M.R.; Alnajjar, K.S.; Hoitsma, N.M.; Sweasy, J.B.; Freudenthal, B.D. Molecular and structural characterization of oxidized ribonucleotide insertion into DNA by human DNA polymerase beta (2020), J. Biol. Chem., 295, 1613-1622 .
[Zahurancik 2020] Zahurancik, W.J.; Suo, Z. Kinetic investigation of the polymerase and exonuclease activities of human DNA polymerase epsilon holoenzyme (2020), J. Biol. Chem., 295, 17251-17264 .
[Ucisik 2017] Ucisik, M.N.; Hammes-Schiffer, S. Effects of active site mutations on specificity of nucleobase binding in human DNA polymerase eta (2017), J. Phys. Chem. B, 121, 3667-3675 .
[Stern 2019] Stern, H.R.; Sefcikova, J.; Chaparro, V.E.; Beuning, P.J. Mammalian DNA polymerase kappa activity and specificity (2019), Molecules, 24, 2805 .